Summary of metabolic engineering performed for fatty alcohol production in E
Biosynthesis of Fatty Alcohols in Engineered Microbial Cell Factories: Advances and Limitations. Anagha Krishnan, et al. Front Bioeng Biotechnol. 2020;8:610936. PMC7744569, F3

Summary of metabolic engineering performed for fatty alcohol production in E. coli. Genes that have been effectively inactivated (shown in red), overexpressed (shown in green) and heterologous enzyme expression (shown in blue) that have resulted in increased fatty alcohol production in E. coli. Cofactors are noted in particularly salient positions but are omitted from others for clarity. Note: these genetic modifications have not necessarily been combined into a single production strain. Abbreviation and gene names used are: G6P, glucose-6-phosphate; 6PG, 6-phosphogluconate; R5P, ribulose-5-phosphate; X5P, Xylulose-5-phosphate; OPP, oxidative pentose phosphate pathway; F6P, fructose-6-phosphate; F16P, fructose-1,6-bisphosphate; DHAP, dihydroxyacetone phosphate; GAP, glyceraldehyde-3-phosphate; PEP, phosphoenolpyruvate; PYR, pyruvate; Ac-CoA, acetyl Co-enzyme A; Ma-CoA, Malonyl CoA; KDPG, 2-Keto-3-deoxy-6-phosphogluconate; OAA, oxaloacetate; isocit, isocitrate; αKG, α-ketoglutarate; suc-CoA, succinyl-CoA; suc, succinate; fum, fumarate; mal, malate; glyoxy, glyoxylate; FFA, free fatty acid; Ac-P, acetyl phosphate; ACP, acyl carrier protein; FAB, fatty acid biosynthesis; FAD, fatty acid degradation; zwf1, Glucose-6-phosphate dehydrogenase; pgi, phosphoglucose isomerase; edd, phosphogluconate dehydratase; ppsA, phosphoenolpyruvate synthetase; ldhA, lactate dehydrogenase; pflB, pyruvate formate lyase; poxB, pyruvate oxidase; ackA, acetate kinase; pta, phosphate acetyltransferase; tes, thioesterase; plsX, phosphate acetyltransferase involved in phospholipid metabolism; aceA, isocitrate lyase; ybbO, NADP+-dependent aldehyde reductase; AHR, aldehyde reductase; MmCAR, Mycobacterium marinum carboxylic acid reductase; SeAAR, Synechococcus elongatus acyl-CoA reductase; MaFAR, Marinobacter aquaeolei VT8 acyl-CoA reductase; fadD, long-chain-fatty-acid-CoA ligase; fadE, Acyl-CoA dehydrogenase.
